# 16alpha-Hydroxyprogesterone
KEGG compound C03748
Also called: 16-alpha-Hydroxyprogesterone

## Properties
  Formula: C21H30O3
  Exact mass: 330.2195
  Mol weight: 330.46

## Reactions
  16alpha-Hydroxyprogesterone <=> 16-Dehydroprogesterone + H2O (R04166, EC 4.2.1.98)

## Classification
  Lipids > ST  Sterol lipids > ST02 Steroids > ST0203 C21 steroids (gluco/mineralocorticoids, progestogins) and derivatives

## Cross-references
  CAS: 438-07-3
  PubChem: 6509
  LIPIDMAPS: LMST02030182
  NIKKAJI: J145.723C
